5-phosphoribosyl-5-carboxyaminoimidazole (cpd11310) in ModelSEED biochemistry

formula C9H11N3O9P, charge -3, mass 337.0; SMILES O=C([O-])Nc1cncn1[C@@H]1O[C@H](COP(=O)([O-])[O-])[C@@H](O)[C@H]1O; InChIKey JHLXDWGVSYMXPL-XVFCMESISA-K

Synonyms: 5-Carboxyamino-1-(5-phospho-D-ribosyl)imidazole; N5-CAIR; N5-carboxyaminoimidazole ribonucleotide; N-carboxylato-1-(5-O-phosphonato-beta-D-ribofuranosyl)-1H-imidazol-5-amine

KEGG C15667; MetaCyc CPD0-181; ChEBI 58730; BiGG 5caiz

Formed in:
- ATP + H2CO3 + AIR <=> ADP + Phosphate + 2 H+ + 5-phosphoribosyl-5-carboxyaminoimidazole (rxn05114, EC 6.3.4.18)
- 5'-Phosphoribosyl-4-carboxy-5-aminoimidazole => H+ + 5-phosphoribosyl-5-carboxyaminoimidazole (rxn05115, EC 5.4.99.18)
- H2O + ATP + CO2 + AIR <=> ADP + Phosphate + 3 H+ + 5-phosphoribosyl-5-carboxyaminoimidazole (rxn12362)